5S,12R,18R-trihydroxy-6Z,8E,10E,14Z,16E-eicosapentaenoic acid
organism not stated, Comparative Toxicogenomics Database, MeSH C499823

5S,12R,18R-trihydroxy-6Z,8E,10E,14Z,16E-eicosapentaenoic acid binds to protein:
- CMKLR1 (PMID 20709806)
